Pathway figure: Protection for oral SUB+IV vaccine against tick infestations in cattle
Paper: Oral Vaccination With a Formulation Combining Rhipicephalus microplus Subolesin With Heat Inactivated Mycobacterium bovis Reduces Tick Infestations in Cattle. Marinela Contreras, et al. Front Cell Infect Microbiol. 2019;9:45. PMC6407321, F4
Candidate Homo sapiens genes, from OCR of the figure and alias matching: TH, IL1B, IL16, C3

Caption: Proposed mechanism of protection for oral SUB+IV vaccine against tick infestations in cattle. Based on the negative correlation between anti-SUB IgG antibody and C3 pathway gene mRNA levels and the number of female ticks, a protective mechanism for SUB+IV oral vaccination was proposed. After the vaccine reaches the oral mucosa-associated lymphoid tissue underlying the epithelium, antigen uptake, processing, and presentation occurs via microfold/membraneous cells (M) by antigen-presenting cells (APCs) such as macrophages (Mϕ), dendritic cells (DCs) and B cells (B). The C3 pathway activated in DCs and other cell types bridge the innate and adaptive immune systems for the initiation of antigen-specific response by activated T cells (T), T helper cells (Th), cytotoxic T lymphocytes (CTLs) and B cells. Activated adaptive immune response cells secrete cytokines such as IL-12, IL-2, and TNF-α to realize the systemic immune protection. The C3 pathway was activated after oral vaccination with SUB+IV to mediate the production of IgG antibodies affecting SUB translocation/function after ingestion with blood meal for the reduction of tick infestations.
